Gene cluster studied by experiment.
Organism: Prevotella sp. PROD
Genome: JABKKE010000021.1, 12378-52329
Loci: HPS55_11495-HPS55_11570
Evidence: RNA-Seq
PMID: 33113351

Genes in order:

HPS55_11495, 1-1419 (-): CAZyme, CE2
HPS55_11500, 1528-3105 (-): hypothetical protein
HPS55_11505, 3595-6867 (-): transporter, TC 1.B.14.6.1
HPS55_11510, 6870-8612 (-): hypothetical protein
HPS55_11515, 8643-10769 (-): hypothetical protein
HPS55_11520, 10791-12533 (-): RagB/SusD family nutrient uptake outer membrane protein
HPS55_11525, 12569-15961 (-): transporter, TC 1.B.14.6.1
HPS55_11530, 15974-18892 (-): hypothetical protein
HPS55_11535, 19179-19796 (-): hypothetical protein
HPS55_11540, 19883-22498 (-): hypothetical protein
HPS55_11545, 22721-27238 (-): CAZyme, PL11_1
HPS55_11550, 27775-30366 (+): CAZyme, GH3
HPS55_11560, 32394-33836 (+): CAZyme, GH43_7 + GH43_7
HPS55_11565, 34118-36730 (+): CAZyme, PL11_1
HPS55_11570, 36974-39952 (+): CAZyme, GH2

Name of this entry: xylan degradation locus of Prevotella sp. PROD (PUL0622).